EutR regulon
Burkholderia cepacia AMMD, RegPrecise 3

Regulator family: RpiR
Regulator locus tag: Bamb_4138
Regulog: EutR - Burkholderia
Regulator type: Transcription factor
Size: 3 genes in 2 operons
Method: comparative genomics reconstruction; positions are relative to the first gene's start codon

Regulated operons:
- PF01019-PF00375. Sites: TGTGTAATAAAACAAACATT at -188 (score 5); AATGTACTGTTCATTACATG at -70 (score 5.5). Genes: PF01019 (Bamb_4137): Gamma-glutamyltranspeptidase (EC 2.3.2.2); PF00375 (Bamb_4136): C4-dicarboxylate transport protein.
- eutR. Site: AATGTTTGTTTTATTACACA at -167 (score 5). Genes: eutR (Bamb_4138): Transcriptional regulator of ethanolamine utilization, RpiR family.
